4-amino-4-deoxy-beta-L-arabinose-lipid A biosynthesis in Escherichia coli O9:H4 (strain HS)

Class: Lipopolysaccharide metabolism

Member: Undecaprenyl phosphate-alpha-4-amino-4-deoxy-L-arabinose arabinosyl transferase, gene arnT (EcHS_A2402), UniProt A8A2C4, EC 2.4.2.43
  4-amino-4-deoxy-alpha-L-arabinopyranosyl di-trans,octa-cis-undecaprenyl phosphate + lipid IVA = lipid IIA + di-trans,octa-cis-undecaprenyl phosphate.
  Location: Cell inner membrane; Multi-pass membrane protein
  Function: Catalyzes the transfer of the L-Ara4N moiety of the glycolipid undecaprenyl phosphate-alpha-L-Ara4N to lipid A. The modified arabinose is attached to lipid A and is required for resistance to polymyxin and cationic antimicrobial peptides.
  Evidence for the pathway: by sequence model
